# B-cell antigen receptor complex-associated protein

Organism: Homo sapiens

## Subunits
B-cell antigen receptor complex-associated protein alpha chain (CD79A, UniProt P11912). Required in cooperation with CD79B for initiation of the signal transduction cascade activated by binding of antigen to the B-cell antigen receptor complex (BCR) which leads to internalization of the complex, trafficking to late endosomes and antigen presentation. Also required for BCR surface expression and for efficient differentiation of pro- and pre-B-cells. Stimulates SYK autophosphorylation and activation. Binds to BLNK, bringing BLNK into proximity with SYK and allowing SYK to phosphorylate BLNK. Also interacts with and increases activity of some Src-family tyrosine kinases. Represses BCR signaling during development of immature B-cells.
B-cell antigen receptor complex-associated protein beta chain (CD79B, UniProt P40259). Required in cooperation with CD79A for initiation of the signal transduction cascade activated by the B-cell antigen receptor complex (BCR) which leads to internalization of the complex, trafficking to late endosomes and antigen presentation. Enhances phosphorylation of CD79A, possibly by recruiting kinases which phosphorylate CD79A or by recruiting proteins which bind to CD79A and protect it from dephosphorylation.

## Regulation
[B-cell antigen receptor complex-associated protein:B-cell receptor:Phosphate] activates (+) Tyrosine-protein kinase Lyn